Curated chemical-gene interactions, Comparative Toxicogenomics Database
Organism: organism not stated

The compound binds to protein:
- AR (PMID 25349334)

Compound: taleranol (MeSH C028226)
